MEX3C: innate immunity interactions
Curated in InnateDB. Organism: Homo sapiens.

Complex of 3 interactors (physical association). anti tag coimmunoprecipitation, epithelial cell, kidney cell line, PMID 17267406
MEX3C interacts with B2M (physical association; B2M rna). anti tag coimmunoprecipitation, epithelial cell, kidney cell line, PMID 17267406
MEX3C interacts with CDX2 (physical association; CDX2 rna). anti tag coimmunoprecipitation, epithelial cell, kidney cell line, PMID 17267406
MEX3C interacts with GAPDH (physical association; GAPDH rna). anti tag coimmunoprecipitation, epithelial cell, kidney cell line, PMID 17267406
MEX3C interacts with HLA-A (transcriptional regulation; HLA-A rna). anti tag coimmunoprecipitation, epithelial cell, embryonic kidney cell line, PMID 22863774